CRKL (v-crk sarcoma virus CT10 oncogene homolog (avian)-like)
Signalling relations curated in SPIKE. Organism: Homo sapiens.

- Upstream: MIR107 inhibits (-) CRKL. quantitative RT-PCR [Takahashi 2009, PMID 19688090]
- Upstream: MIR126 inhibits (-) CRKL. RT-PCR [Crawford 2008, PMID 18602365]
- Upstream: ABL1 inhibits (-) CRKL by phosphorylation [Colicelli 2010, PMID 20841568] [ 0, PMID 9710592]
- Interacts with: MAP4K1 (Y2H) [PMID 11279207, 17145710]; MAP4K5 (Y2H) [PMID 17145710]; WIPF1 [PMID 12504004]; RAPGEF1 [PMID 8943292]; STAT5A [PMID 11097834]; NEDD9 [PMID 9020138]; TGFB1I1 (IP) [PMID 16713569]; BCAR1 [PMID 8943292]; SHC1 [PMID 9344843]; CBLB [PMID 10022120]; SOS2 [PMID 8943292]; SOS1 [PMID 8943292]; DOK1 [PMID 11071635]; EGFR [PMID 16729043]; ERBB4 [PMID 16729043]; ERBB2 [PMID 16273093]; ERBB3 [PMID 16273093]; CBL [PMID 8662998]; KIT [PMID 9092574]; GAB2 [PMID 11334882]; INSR (Y2H) [PMID 17145710]; ABL1 [PMID 8083188, 20841568]; PTPN11 [PMID 9344843]; CRK (IP) [PMID 16713569]